ZNF174: innate immunity interactions
Curated in InnateDB. Organism: Homo sapiens.

ZNF396 interacts with ZNF174 (physical association). anti tag coimmunoprecipitation, epithelial cell, embryonic kidney cell line, PMID 26186194
ZNF397 interacts with ZNF174 (physical association). anti tag coimmunoprecipitation, epithelial cell, embryonic kidney cell line, PMID 26186194
ZNF434 interacts with ZNF174 (physical association). anti tag coimmunoprecipitation, epithelial cell, embryonic kidney cell line, PMID 26186194
ZNF444 interacts with ZNF174 (physical association). anti tag coimmunoprecipitation, epithelial cell, embryonic kidney cell line, PMID 26186194
ZSCAN1 interacts with ZNF174 (physical association). anti tag coimmunoprecipitation, epithelial cell, embryonic kidney cell line, PMID 26186194
ZSCAN20 interacts with ZNF174 (physical association). anti tag coimmunoprecipitation, epithelial cell, embryonic kidney cell line, PMID 26186194